Participants:
- an N-aryl-1,2-dihexadecanoyl-sn-glycero-3-phosphoethanolamine [N-aryl-1,2-dipalmitoyl-sn-glycero-3-phosphoethanolamine(1−)]: CHEBI:145395; formula C37H72NO8PR, charge -1; SMILES *NCCOP(=O)([O-])OC[C@@H](COC(=O)CCCCCCCCCCCCCCC)OC(=O)CCCCCCCCCCCCCCC
- H2O [water]: CHEBI:15377; formula H2O, charge 0; SMILES O
- an N-aryl-1-hexadecanoyl-sn-glycero-3-phosphoethanolamine [N-aryl-1-palmitoyl-sn-glycero-3-phosphoethanolamine(1−)]: CHEBI:145396; formula C21H42NO7PR, charge -1; SMILES *NCCOP(=O)([O-])OC[C@H](O)COC(=O)CCCCCCCCCCCCCCC
- hexadecanoate: CHEBI:7896; formula C16H31O2, charge -1; SMILES CCCCCCCCCCCCCCCC(=O)[O-]
- H(+) [hydron]: CHEBI:15378; formula H, charge 1; SMILES [H+]
Reaction SMILES (left to right): *NCCOP(=O)([O-])OC[C@@]([H])(COC(=O)CCCCCCCCCCCCCCC)OC(=O)CCCCCCCCCCCCCCC.[H]O[H]>>*NCCOP(=O)([O-])OC[C@]([H])(O)COC(=O)CCCCCCCCCCCCCCC.CCCCCCCCCCCCCCCC(=O)[O-].[H+]
Status: approved, chemically balanced.

Enzymes curated in Swiss-Prot (1 proteins, 1 organisms):
- Saccharomyces cerevisiae (strain ATCC 204508 / S288c) (Baker's yeast): LPL1, Lipid droplet phospholipase 1 (Q08448; physiological direction left-to-right; experimental; PMID:25014274)

Literature: PMID:25014274

These participants make up RHEA:62048: an N-aryl-1,2-dihexadecanoyl-sn-glycero-3-phosphoethanolamine + H2O = an N-aryl-1-hexadecanoyl-sn-glycero-3-phosphoethanolamine + hexadecanoate + H(+)
Specific form of: an N-acyl-1,2-diacyl-sn-glycero-3-phosphoethanolamine + H2O = N,1-diacyl-sn-glycero-3-phosphoethanolamine + a fatty acid + H(+) (RHEA:45460)
